Organism: Salmonella typhi

Sub-pathway: dTMP from thymine
Step 1 of 2: Thymidine phosphorylase, gene deoA (STY4919), UniProt Q8XF46, EC 2.4.2.4
  thymidine + phosphate = 2-deoxy-alpha-D-ribose 1-phosphate + thymine [RHEA:16037]
  Evidence for the pathway: by sequence model

Pathway: dTMP biosynthesis via salvage pathway (pyrimidine metabolism) in Salmonella typhi.
